Regulated entity: SGTA
Type: protein
Organism: Homo sapiens
Identifier: O43765
Protein name: Small glutamine-rich tetratricopeptide repeat-containing protein alpha

Curated causal relations that act on it:
- UBL4A (Ubiquitin-like protein 4A) up-regulates the activity of SGTA by binding.
  Evidence (PMID 24424410; Homo sapiens, HEK-293 cell): USP13 and gp78 control ubiquitination of Ubl4A.These data suggest that USP13 and gp78 play antagonizing roles in regulation of Ubl4A ubiquitination: While gp78 assembles ubiquitin chains on Ubl4A, USP13 antagonizes this activity to limit Ubl4A ubiquitination.Ubiquitination of Ubl4A preferentially occurs on Lys48. We identify the Bag6 cofactor Ubl4A as a shared substrate of gp78 and USP13. USP13 depletion is associated with hyper-ubiquitination of Ubl4A and altered interaction between the Bag6 complex and its co-chaperone SGTA. Because the interaction of Ubl4A with SGTA is mediated by positively-charged residues in Ubl4A including Lys48 (Chartron et al., 2012; Xu et al., 2012), which happens to be the major ubiquitination site, the simplest model to explain reduced Bag6-SGTA interaction in USP13 knockdown cells is that ubiquitin conjugates on Ubl4A sterically hinder SGTA binding.